Enzyme class EC 1.14.21.-: Oxidoreductases > Acting on paired donors, with incorporation or reduction of molecular oxygen. The oxygen incorporated need not be derived from O2 > With NADH or NADPH as one donor, and the other dehydrogenated

Members:

- EC 1.14.21.1: Transferred entry: 1.14.19.64 ((S)-stylopine synthase)
- EC 1.14.21.2: Transferred entry: 1.14.19.65 ((S)-cheilanthifoline synthase)
- EC 1.14.21.3: Transferred entry: 1.14.19.66 (berbamunine synthase)
- EC 1.14.21.4: Transferred entry: 1.14.19.67 (salutaridine synthase)
- EC 1.14.21.5: Transferred entry: 1.14.19.68 ((S)-canadine synthase)
- EC 1.14.21.6: Transferred entry: 1.14.19.20 (Delta(7)-sterol 5(6)-desaturase)
- EC 1.14.21.7: Transferred entry: 1.14.19.69 (biflaviolin synthase)
- EC 1.14.21.8: Transferred entry: 1.14.19.63 (pseudobaptigenin synthase)
- EC 1.14.21.9: Transferred entry: 1.14.19.70 (mycocyclosin synthase)
- EC 1.14.21.10: Transferred entry: 1.14.19.71 (fumitremorgin C synthase)
- EC 1.14.21.11: Transferred entry: 1.14.19.72 ((-)-pluviatolide synthase)
- EC 1.14.21.12: Transferred entry: 1.14.19.73 ((S)-nandinine synthase)
